Curated chemical-gene interactions, Comparative Toxicogenomics Database
Organism: Mus musculus

The compound results in increased expression of mRNA:
- STK17A (PMID 21489989)

Interactions in context:
- ABCB11 protein results in decreased uptake of the compound (PMID 10617675)
- ABCB11 protein results in increased export of the compound (PMID 10617675)
- ABCB1A protein results in increased secretion of the compound (PMID 12235267)
- the compound inhibits the reaction [Tetrachlorodibenzodioxin results in increased expression of CYP1A1 mRNA] (PMID 11602686)
- the compound inhibits the reaction [Tetradecanoylphorbol Acetate results in increased activity of ODC1 protein] (PMID 9270009)

Effects on cell and tissue processes:
- the compound affects ornithine decarboxylase inhibitor activity, in Cell Line, Tumor (PMID 2719637)

Compound: Vinblastine (MeSH D014747)
